levansucrase and sucrase synthesis operon transcriptional antiterminator
KEGG ortholog K26931
Symbol: sacY

Genes in model organisms:
  Bacillus subtilis subsp. subtilis 168: sacY
